Ortholog: cyclooctat-9-en-7-ol 5-monooxygenase
KEGG ortholog K22997
Symbol: cotB3
EC: 1.14.99.61

Reactions catalysed
* Cyclooctat-9-en-7-ol + Reduced acceptor + Oxygen <=> Cyclooctat-9-ene-5,7-diol + Acceptor + H2O (R12177)

Pathways
* Biosynthesis of various other secondary metabolites (map00997)
* Metabolic pathways (map01100)
* Biosynthesis of secondary metabolites (map01110)

Modules
* Cyclooctatin biosynthesis, dimethylallyl-PP + isopentenyl-PP => cyclooctatin (M00921)

Functional classification
* Enzymes > 1. Oxidoreductases > 1.14  Acting on paired donors, with incorporation or reduction of molecular oxygen > 1.14.99  Miscellaneous > 1.14.99.61  cyclooctat-9-en-7-ol 5-monooxygenase

Cross-references
* COG: COG2124

References
* Kim SY et al. Cloning and heterologous expression of the cyclooctatin biosynthetic gene cluster afford a diterpene cyclase and two p450 hydroxylases. Chem Biol 16:736-43 (2009) doi:10.1016/j.chembiol.2009.06.007
* Gorner C et al. Identification, characterization and molecular adaptation of class I redox systems for the production of hydroxylated diterpenoids. Microb Cell Fact 15:86 (2016) doi:10.1186/s12934-016-0487-6
